EC 3.6.1.62: 5'-(N7-methylguanosine 5'-triphospho)-[mRNA] hydrolase (BRENDA) (part 2 of 2)
Reaction: a 5'-(N7-methylguanosine 5'-triphospho)-[mRNA] + H2O = N7-methylguanosine 5'-diphosphate + a 5'-phospho-[mRNA]

Tresaugues, L.; Lundbaeck, T.; Welin, M.; Flodin, S.; Nyman, T.; Silvander, C.; Graeslund, S.; Nordlund, P. Structural basis for the specificity of human NUDT16 and its regulation by inosine monophosphate (2015), PLoS ONE, 10, e0131507 .
Organisms: Homo sapiens
Protein: NUDT16 (Q96DE0)
Substrates and products: ADP + H2O -> AMP + phosphate (less efficient substrate); dGDP + H2O -> dGMP + phosphate (less efficient substrate); dIDP + H2O -> dIMP + phosphate; dITP + H2O -> IDP + phosphate (less efficient substrate); GDP + H2O -> GMP + phosphate (less efficient substrate); IDP + H2O -> IMP + phosphate; ITP + H2O -> IDP + phosphate (less efficient substrate); XDP + H2O -> XMP + phosphate (less efficient substrate)
Metals and ions: Mg2+ (contains two Mg2+ ions)
Inhibitors (-): IMP (competitive product inhibitor)
Ki: 0.0056 mM for IMP (with ADP as substrate, at pH 7.5 and 37°C); 0.0098 mM for IMP (with ITP as substrate, at pH 7.5 and 37°C); 0.0163 mM for IMP (with IDP as substrate, at pH 7.5 and 37°C); 0.0213 mM for IMP (with GDP as substrate, at pH 7.5 and 37°C); 0.0352 mM for IMP (with XDP as substrate, at pH 7.5 and 37°C)
IC50: 0.006 mM for IMP (with ADP as substrate, at pH 7.5 and 37°C); 0.024 mM for IMP (with ITP as substrate, at pH 7.5 and 37°C); 0.103 mM for IMP (with XDP as substrate, at pH 7.5 and 37°C); 0.795 mM for IMP (with GDP as substrate, at pH 7.5 and 37°C); 3.174 mM for IMP (with IDP as substrate, at pH 7.5 and 37°C)
KM: 0.00622 mM for XDP (at pH 7.5 and 37°C); 0.00823 mM for ITP (at pH 7.5 and 37°C); 0.185 mM for ADP (at pH 7.5 and 37°C)
kcat: 0.0061 s-1 for XDP (at pH 7.5 and 37°C); 0.0127 s-1 for ITP (at pH 7.5 and 37°C); 0.0959 s-1 for ADP (at pH 7.5 and 37°C)
kcat/KM: 0.52 mM-1 s-1 for ADP (at pH 7.5 and 37°C); 0.99 mM-1 s-1 for XDP (at pH 7.5 and 37°C); 1.55 mM-1 s-1 for ITP (at pH 7.5 and 37°C)
Localisation: cytoplasm; nucleus
Variants: A22V (the differences in the kinetic parameters caused by the A22V mutation are small (less than a factor 2))
Subunits: dimer
Crystal structure: apo-form and in complex with IMP and Mg2+, sitting drop vapor diffusion method, using 0.1 MChes pH 9.5 and 20% (w/v) PEG8000
Cloning: expressed in Escherichia coli BL21(DE3) and Rosetta pLysS cells
Purification: HisTrap column chromatography, Superdex S200 gel filtration and Superdex S75 gel filtration
Names used: Nudt16

Grudzien-Nogalska, E.; Jiao, X.; Song, M.G.; Hart, R.P.; Kiledjian, M. Nudt3 is an mRNA decapping enzyme that modulates cell migration (2016), RNA, 22, 773-781 .
Organisms: Homo sapiens
Natural substrates and products: a 5'-(N7-methylguanosine 5'-triphospho)-[mRNA] + H2O -> N7-methylguanosine 5'-diphosphate + a 5'-phospho-[mRNA]
Function: malfunction (reduction of enzyme protein levels in MCF-7 cells promotes increased cell migration and corresponding enhanced filopodia extensions. Enzyme depletion elevates RNA and protein expression of integrin beta6 and fibronectin, which in turn increases MCF-7 cell motility); physiological function (the enzyme is a modulator of MCF-7 breast cancer cell migration)
Localisation: cytoplasm
Source tissue: breast cancer cell; MCF-7 cell
Names used: mRNA decapping enzyme; NUDT3

Grzela, R.; Nasilowska, K.; Lukaszewicz, M.; Tyras, M.; Stepinski, J.; Jankowska-Anyszka, M.; Bojarska, E.; Darzynkiewicz, E. Hydrolytic activity of human Nudt16 enzyme on dinucleotide cap analogs and short capped oligonucleotides (2018), RNA, 24, 633-642 .
Organisms: Homo sapiens
Substrates and products: a 5'-(N7-methylguanosine 5'-triphospho)-[mRNA] + H2O -> N7-methylguanosine 5'-diphosphate + a 5'-phospho-[mRNA]; ApppG + H2O -> ? (unmethylated dinucleotide ApppG is hydrolyzed by the enzyme with greater efficiency than m7GpppG (94.32% hydrolysis after 100 min)); GpppA-[16nt mRNA] + H2O -> ? (unmethylated oligonucleotide GpppA-16nt is hydrolyzed by the enzyme with greater efficiency than m7GpppG-[16nt RNA] (89.75% hydrolysis after 60 min)); GpppG + H2O -> ? (unmethylated dinucleotide GpppG is hydrolyzed by the enzyme with greater efficiency than m7GpppG (98.79% hydrolysis after 40 min)); GpppG-[16nt mRNA] + H2O -> ? (unmethylated oligonucleotide GpppG-16nt is hydrolyzed by the enzyme with greater efficiency than m7GpppG-16nt (86.9% hydrolysis after 180 min)); GpppG-[34nt mRNA] + H2O -> ? (81.44% hydrolysis after 5 min); m3-2.2.7GpppG + H2O -> ? (64.96% hydrolysis after 100 min); m7GpppA + H2O -> ? (2.57% hydrolysis after 100 min); m7GpppA-[16nt mRNA] + H2O -> ? (45.19% hydrolysis after 240 min); m7GpppG + H2O -> ? (72.97% hydrolysis after 100 min); m7GpppG-[16nt mRNA] + H2O -> ? (94.76% hydrolysis after 180 min); m7GpppG-[34nt mRNA] + H2O -> ? (51.85% hydrolysis after 180 min); m7Gpppm2'-OA + H2O -> ? (1.68% hydrolysis after 100 min); m7Gpppm2'-OA-[16nt mRNA] + H2O -> ? (49.65% hydrolysis after 240 min); m7Gpppm2'-OG + H2O -> ? (76.89% hydrolysis after 100 min); m7Gpppm2'-OG-[16nt mRNA] + H2O -> ? (80.52% hydrolysis after 60 min); m7Gpppm2'-OG-[34nt mRNA] + H2O -> ? (43.86% hydrolysis after 180 min); dinucleotide cap analogs and capped oligonucleotides containing guanine base in the first transcribed nucleotide are more susceptible to enzymatic digestion by the enzyme than their counterparts containing adenine; no hydrolysis of dinucleotide m7Gpppm7G after 100 min; trimethylguanosine-[16nt mRNA] + H2O -> ? (82.62% hydrolysis after 60 min)
Localisation: cytoplasm
Cloning: expressed in Escherichia coli Rosetta 2 (DE3) cells
Names used: Nudt16

Grudzien-Nogalska, E.; Kiledjian, M. New insights into decapping enzymes and selective mRNA decay (2017), Wiley Interdiscip. Rev. RNA, 8, e1379 .
Organisms: Homo sapiens, Saccharomyces cerevisiae
Natural substrates and products: a 5'-(N7-methylguanosine 5'-triphospho)-[mRNA] + H2O -> N7-methylguanosine 5'-diphosphate + a 5'-phospho-[mRNA] [Homo sapiens, Saccharomyces cerevisiae]
Activators (+): Dcp1 [Homo sapiens, Saccharomyces cerevisiae]; Dhh1p [Homo sapiens, Saccharomyces cerevisiae]; Edc1p [Homo sapiens, Saccharomyces cerevisiae]; Edc2p [Homo sapiens, Saccharomyces cerevisiae]; Edc3p [Homo sapiens, Saccharomyces cerevisiae]; Hedls protein (also known as Edc4 or Ge-1) [Homo sapiens, Saccharomyces cerevisiae]; Lsm1p-7p complex [Homo sapiens, Saccharomyces cerevisiae]; Pat1p [Homo sapiens, Saccharomyces cerevisiae]; tristetraprolin [Homo sapiens, Saccharomyces cerevisiae]; Upf1p [Homo sapiens, Saccharomyces cerevisiae]
Function: physiological function (the enzyme regulates mRNA stability in cells) [Homo sapiens, Saccharomyces cerevisiae]
Localisation: nucleus [Homo sapiens, Saccharomyces cerevisiae]
Names used: Dcp1p (regulatory subunit) [Saccharomyces cerevisiae]; Dcp2 [Saccharomyces cerevisiae]; Dcp2p (catalytic subunit) [Saccharomyces cerevisiae]; Nudt16 [Homo sapiens]; Nudt17 [Homo sapiens]; Nudt19 [Homo sapiens]; Nudt20 [Saccharomyces cerevisiae]; U8 snoRNA binding protein [Homo sapiens]

Sharma, S.; Grudzien-Nogalska, E.; Hamilton, K.; Jiao, X.; Yang, J.; Tong, L.; Kiledjian, M. Mammalian Nudix proteins cleave nucleotide metabolite caps on RNAs (2020), Nucleic Acids Res., 48, 6788-6798.
Organisms: Homo sapiens, Mammalia, no activity with mammalian Nudix hydrolase Nudt1, no activity with mammalian Nudix hydrolase Nudt11, no activity with mammalian Nudix hydrolase Nudt13, no activity with mammalian Nudix hydrolase Nudt14, no activity with mammalian Nudix hydrolase Nudt18, no activity with mammalian Nudix hydrolase Nudt21, no activity with mammalian Nudix hydrolase Nudt22, no activity with mammalian Nudix hydrolase Nudt4, no activity with mammalian Nudix hydrolase Nudt5, no activity with mammalian Nudix hydrolase Nudt6, no activity with mammalian Nudix hydrolase Nudt9
Protein: NUDT16 (Q96DE0) [Homo sapiens]
Natural substrates and products: 5'-end (methyl 5'-triphosphoguanosine)-ribonucleoside in mRNA + H2O -> methyl-GDP + 5'-end phospho-ribonucleoside in mRNA + 2 H+ [Mammalia, Homo sapiens]; 5'-end (N7-methyl 5'-triphosphoguanosine)-ribonucleoside in mRNA + H2O -> N7-methyl-GDP + 5'-end phospho-ribonucleoside in mRNA + 2 H+ [Mammalia, Homo sapiens]; 5'-end CoA-ribonucleoside in mRNA + H2O -> 5'-end phospho-adenosine-phospho-ribonucleoside in mRNA + (R)-4'-phosphopantetheine + 2 H+ [Mammalia, Homo sapiens]; 5'-end FAD-phospho-ribonucleoside in mRNA + H2O -> 5'-end phospho-adenosine-phospho-ribonucleoside in mRNA + FMN + 2 H+ (cf. EC 3.6.1.18) [Mammalia, Homo sapiens]; 5'-end NAD+-phospho-ribonucleoside in mRNA + H2O -> 5'-end phospho-adenosine-phospho-ribonucleoside in mRNA + beta-nicotinamide D-ribonucleotide + 2 H+ (cf. EC 3.6.1.22) [Mammalia, Homo sapiens]
Substrates and products: binding and metal-coordinated hydrolysis of FAD by Nudt16, overview [Homo sapiens]
Metals and ions: Mg2+ (required) [Homo sapiens, Mammalia]
Function: evolution (the enzyme belongs to the NUDIX hydrolase family) [Mammalia, Homo sapiens]; molecular analysis of the binding and metal-coordinated hydrolysis of FAD by Nudt16, overview [Homo sapiens]; physiological function (analysis of 5'caps has revealed that in addition to m7GpppN, mGpppN, and NAD, mammalian RNAs also contain other metabolite caps including flavin adenine dinucleotide (FAD) and dephosphoCoA (dpCoA). Systematical screening of mammalian Nudix proteins for their potential deNADing, FAD cap decapping (deFADding) and dpCoA cap decapping (deCoAping) activity, detailed overview. Role for the Nudix hydrolase Nudt2 in decapping FAD-capped RNAs (deFADding) and dpCoA-capped RNAs (deCoAping) in cells) [Mammalia]; physiological function (analysis of 5'caps has revealed that in addition to m7GpppN, mGpppN, and NAD, mammalian RNAs also contain other metabolite caps including flavin adenine dinucleotide (FAD) and dephosphoCoA (dpCoA). Systematical screening of mammalian Nudix proteins for their potential deNADing, FAD cap decapping (deFADding) and dpCoA cap decapping (deCoAping) activity, detailed overview. Role for the Nudix hydrolase Nudt3 in decapping FAD-capped RNAs (deFADding) and dpCoA-capped RNAs (deCoAping) in cells) [Mammalia]; physiological function (analysis of 5'caps has revealed that in addition to m7GpppN, mGpppN, and NAD, mammalian RNAs also contain other metabolite caps including flavin adenine dinucleotide (FAD) and dephosphoCoA (dpCoA). Systematical screening of mammalian Nudix proteins for their potential deNADing, FAD cap decapping (deFADding) and dpCoA cap decapping (deCoAping) activity, detailed overview. Role for the Nudix hydrolase Nudt7 in decapping dpCoA-capped RNAs (deCoAping) in cells) [Mammalia]; physiological function (analysis of 5'caps has revealed that in addition to m7GpppN, mGpppN, and NAD, mammalian RNAs also contain other metabolite caps including flavin adenine dinucleotide (FAD) and dephosphoCoA (dpCoA). Systematical screening of mammalian Nudix proteins for their potential deNADing, FAD cap decapping (deFADding) and dpCoA cap decapping (deCoAping) activity, detailed overview. Role for the Nudix hydrolase Nudt8 in decapping dpCoA-capped RNAs (deCoAping) in cells) [Mammalia]; physiological function (analysis of 5'caps has revealed that in addition to m7GpppN, mGpppN, and NAD, mammalian RNAs also contain other metabolite caps including flavin adenine dinucleotide (FAD) and dephosphoCoA (dpCoA). Systematical screening of mammalian Nudix proteins for their potential deNADing, FAD cap decapping (deFADding) and dpCoA cap decapping (deCoAping) activity, detailed overview. Role for the Nudix hydrolase Nudt12 in decapping NAD-capped RNAs (deNADding) and dpCoA-capped RNAs (deCoAping) in cells) [Mammalia]; physiological function (analysis of 5'caps has revealed that in addition to m7GpppN, mGpppN, and NAD, mammalian RNAs also contain other metabolite caps including flavin adenine dinucleotide (FAD) and dephosphoCoA (dpCoA). Systematical screening of mammalian Nudix proteins for their potential deNADing, FAD cap decapping (deFADding) and dpCoA cap decapping (deCoAping) activity, detailed overview. Role for the Nudix hydrolase Nudt15 in decapping dpCoA-capped RNAs (deCoAping) in cells) [Mammalia]; physiological function (analysis of 5'caps has revealed that in addition to m7GpppN, mGpppN, and NAD, mammalian RNAs also contain other metabolite caps including flavin adenine dinucleotide (FAD) and dephosphoCoA (dpCoA). Systematical screening of mammalian Nudix proteins for their potential deNADing, FAD cap decapping (deFADding) and dpCoA cap decapping (deCoAping) activity, detailed overview. Role for the Nudix hydrolase Nudt16 in decapping FAD-capped RNAs (deFADding), NAD-capped RNAs (deNADding) and dpCoA-capped RNAs (deCoAping) in cells) [Mammalia, Homo sapiens]; physiological function (analysis of 5'caps has revealed that in addition to m7GpppN, mGpppN, and NAD, mammalian RNAs also contain other metabolite caps including flavin adenine dinucleotide (FAD) and dephosphoCoA (dpCoA). Systematical screening of mammalian Nudix proteins for their potential deNADing, FAD cap decapping (deFADding) and dpCoA cap decapping (deCoAping) activity, detailed overview) [Mammalia]
Function: physiological function (analysis of 5'caps has revealed that in addition to m7GpppN, mGpppN, and NAD, mammalian RNAs also contain other metabolite caps including flavin adenine dinucleotide (FAD) and dephosphoCoA (dpCoA). Systematical screening of mammalian Nudix proteins for their potential deNADing, FAD cap decapping (deFADding) and dpCoA cap decapping (deCoAping) activity, detailed overview. Role for the Nudix hydrolase Nudt19 in decapping dpCoA-capped RNAs (deCoAping) in cells) [Mammalia]
Variants: generation of three CRISPR/Cas9n directed human Nudt16 gene knockout monoclonal cell lines (Nudt16-KO), a statistically significant 1.3fold increase in total NAD-capped RNA is detected by NAD-capQ in cells devoid of Nudt16 compared to the control knockout [Homo sapiens]
Crystal structure: purified human Nudt16 free form or in complex with FAD, sitting-drop vapor diffusion method, mixing of 25 mg/ml protein in 20 mM HEPES, pH 7.5, 250 mM NaCl, 1 mM MnCl2, and 10 mM DTT, with reservoir solution containing 0.2 M ammonium chloride, 20% w/v PEG 3350 and (for free Nudt16) 100 mM MES, pH 5.5, 2 weeks, 20°C, X-ray diffraction structure determination and analysis at 2.3-2.7 A resolution, molecular replacement using PDB ID 3COU as the search model [Homo sapiens]
Cloning: cloning of Nudt16 residues 1-184 into a modified pET28a vector in-frame with an N-terminal His6-tagged yeast SMT3 SUMO gene recombinant overexpression in Escherichia coli strain BL21(DE3) [Homo sapiens]
Purification: recombinant His6/SUMO-tagged Nudt16 residues 1-184 from Escherichia coli strain BL21(DE3) by nickel affinity chromatography, tag removal, heparin affinity chromatography, and gel filtration [Homo sapiens]
Names used: Dcp2 [Mammalia]; Nudix hydrolase [Mammalia, Homo sapiens]; Nudt12 [Mammalia]; Nudt15 [Mammalia]; Nudt16 [Mammalia, Homo sapiens]; Nudt17 [Mammalia]; Nudt19 [Mammalia]; NUDT2 [Mammalia]; NUDT3 [Mammalia]; Nudt7 [Mammalia]; Nudt8 [Mammalia]

Krempl, C.; Lazzaretti, D.; Sprangers, R. A structural biology view on the enzymes involved in eukaryotic mRNA turnover (2023), Biol. Chem., 404, 1101-1121.
Organisms: Homo sapiens, Kluyveromyces lactis, Kluyveromyces lactis ATCC 8585, Kluyveromyces lactis CBS 2359, Kluyveromyces lactis DSM 70799, Kluyveromyces lactis NBRC 1267, Kluyveromyces lactis NRRL Y-1140, Kluyveromyces lactis WM37, Mus musculus, Saccharomyces cerevisiae, Saccharomyces cerevisiae ATCC 204508, Schizosaccharomyces pombe, Schizosaccharomyces pombe 972, Schizosaccharomyces pombe ATCC 24843, Trypanosoma brucei
Protein: DCP2 (Q8IU60) [Homo sapiens]; Q6CIU1 (Candida sphaerica) [Kluyveromyces lactis, Kluyveromyces lactis ATCC 8585, Kluyveromyces lactis CBS 2359, Kluyveromyces lactis DSM 70799, Kluyveromyces lactis NBRC 1267, Kluyveromyces lactis NRRL Y-1140, Kluyveromyces lactis WM37]; Dcp2 (Q9CYC6) [Mus musculus]; DCP2 (P53550) [Saccharomyces cerevisiae, Saccharomyces cerevisiae ATCC 204508]; dcp2 (O13828) [Schizosaccharomyces pombe, Schizosaccharomyces pombe 972, Schizosaccharomyces pombe ATCC 24843]; A0A3L6L8V4 [Trypanosoma brucei]
Natural substrates and products: a 5'-end (N7-methyl 5'-triphosphoguanosine)-ribonucleoside in mRNA + H2O -> N7-methyl-GDP + a 5'-end phospho-ribonucleoside in mRNA + 2 H+ [Saccharomyces cerevisiae, Homo sapiens, Kluyveromyces lactis, Trypanosoma brucei, Mus musculus, Schizosaccharomyces pombe, Kluyveromyces lactis CBS 2359, Schizosaccharomyces pombe 972, Schizosaccharomyces pombe ATCC 24843, Saccharomyces cerevisiae ATCC 204508, Kluyveromyces lactis ATCC 8585, Kluyveromyces lactis DSM 70799, Kluyveromyces lactis NBRC 1267, Kluyveromyces lactis NRRL Y-1140, Kluyveromyces lactis WM37]
Function: physiological function (the enzyme Dcp2 is involved in mRNA decapping in 5'->3' mRNA decay, mechanism, detailed overview) [Saccharomyces cerevisiae, Homo sapiens, Kluyveromyces lactis, Trypanosoma brucei, Mus musculus, Schizosaccharomyces pombe]
Crystal structure: structure analysis, PDB ID 4PMW [Mus musculus]; structure analysis, PDB IDs 2A6T, 2QKL, 2QKM, 3J3Y, 5KQ1, 5KQ4, 5N2V, 5J3T, 4A54, 4RO1 [Schizosaccharomyces pombe]; structure analysis, PDB IDs 5LON, 6AM0, 5LOP [Kluyveromyces lactis]; structure analysis, PDB IDs 5MP0, 5QOH-5QOZ, 5QP0-5QP9, 5QPA-5QPC, 6H25, 6D6Q, 6D6R [Homo sapiens]; structure analysis, PDB IDs 7TUV and 6MD3 [Trypanosoma brucei]; structure analysis, PDBIDs 2JVB, 4K6E, 4KG3, 4KG4, 5LM5, 5LMF, 5LMG, 6Y3Z, 2VNU, 2WP8, 5JEA, 5G06, 5K36, 4IFD, 5C0X, 5VZJ, 5C0W, 6FSZ, 6LQS [Saccharomyces cerevisiae]
Names used: Dcp2 [Saccharomyces cerevisiae, Homo sapiens, Kluyveromyces lactis, Trypanosoma brucei, Mus musculus, Schizosaccharomyces pombe]; m7GpppN-mRNA hydrolase (SwissProt) [Saccharomyces cerevisiae, Homo sapiens, Schizosaccharomyces pombe]; mRNA decapping complex subunit 2 (SwissProt) [Schizosaccharomyces pombe]; mRNA decapping enzyme [Saccharomyces cerevisiae, Homo sapiens, Kluyveromyces lactis, Trypanosoma brucei, Mus musculus, Schizosaccharomyces pombe]